Pathway: lipid IV(A) biosynthesis
Organism: Burkholderia orbicola (strain AU 1054)

Class: Glycolipid biosynthesis

Sub-pathway: lipid IV(A) from (3R)-3-hydroxytetradecanoyl-[acyl-carrier-protein] and UDP-N-acetyl-alpha-D-glucosamine
Step 1 of 6: Acyl-[acyl-carrier-protein]--UDP-N-acetylglucosamine O-acyltransferase, gene lpxA (Bcen_6070), UniProt Q1BHH0, EC 2.3.1.129
  a (3R)-hydroxyacyl-[ACP] + UDP-N-acetyl-alpha-D-glucosamine = a UDP-3-O-[(3R)-3-hydroxyacyl]-N-acetyl-alpha-D-glucosamine + holo-[ACP] [RHEA:67812]
  Location: Cytoplasm
  Function: Involved in the biosynthesis of lipid A, a phosphorylated glycolipid that anchors the lipopolysaccharide to the outer membrane of the cell.
  Evidence for the pathway: by sequence model
Step 2 of 6: UDP-3-O-acyl-N-acetylglucosamine deacetylase, gene lpxC (Bcen_0084), UniProt Q1BZF6, EC 3.5.1.108
  a UDP-3-O-[(3R)-3-hydroxyacyl]-N-acetyl-alpha-D-glucosamine + H2O = a UDP-3-O-[(3R)-3-hydroxyacyl]-alpha-D-glucosamine + acetate [RHEA:67816]
  Cofactors: Zn(2+)
  Function: Catalyzes the hydrolysis of UDP-3-O-myristoyl-N-acetylglucosamine to form UDP-3-O-myristoylglucosamine and acetate, the committed step in lipid A biosynthesis.
  Evidence for the pathway: by sequence model
Step 6 of 6: Tetraacyldisaccharide 4'-kinase, gene lpxK (Bcen_1933), UniProt Q1BU69, EC 2.7.1.130
  a lipid A disaccharide + ATP = a lipid IVA + ADP + H(+) [RHEA:67840]
  Evidence for the pathway: by sequence model
